TNIP3: innate immunity interactions
Curated in InnateDB. Organism: Homo sapiens.

- IKBKG physically interacts with TNIP3 (physical interaction). anti tag coimmunoprecipitation, kidney, PMID 17485448
- TNIP3 interacts with RELA (transcriptional regulation). electrophoretic mobility shift assay, monocyte, peripheral blood, PMID 18081698
- TNIP3 physically interacts with Tnfaip3 (physical interaction). anti tag coimmunoprecipitation, kidney, PMID 17088249